4-amino-4-deoxy-beta-L-arabinose-lipid A biosynthesis in Escherichia coli O7:K1 (strain IAI39 / ExPEC)

Class: Lipopolysaccharide metabolism

Member: Undecaprenyl phosphate-alpha-4-amino-4-deoxy-L-arabinose arabinosyl transferase, gene arnT (ECIAI39_2404), UniProt B7NNT6, EC 2.4.2.43
  4-amino-4-deoxy-alpha-L-arabinopyranosyl di-trans,octa-cis-undecaprenyl phosphate + lipid IVA = lipid IIA + di-trans,octa-cis-undecaprenyl phosphate.
  Location: Cell inner membrane; Multi-pass membrane protein
  Evidence for the pathway: by sequence model
